co_A_receptor
Organism: Homo sapiens
Source: CellChatDB, role

Members (14):
BAMBI, BOC, CDON, ENG, GAS1, KL, KLB, LRP2, NGFR, NRP1, NRP2, ROR1, ROR2, RYK